Cox11 (MGI:MGI:1917052)
Organism: Mus musculus
Type: Gene Ontology causal activity model

Annotated activities:
- Cox11 acts causally upstream of or within negative regulation of glucokinase activity [direct assay: PMID 17069463]
- Cox11 has protein binding; input Ranbp2 [physical interaction: PMID 17069463]
Other statements:
- Cox11 (located in mitochondrion) [high throughput direct assay: PMID 18614015]